RBCK1: pathway-derived functional interactions
Reactome functional interaction network. Organism: Homo sapiens.

- RBCK1 acts on [activation, catalysis, inhibition, same complex, shared input] CYLD.
- RBCK1 acts on [activation, same complex, shared input] OPTN.
- RBCK1 acts on [activation] RACK1.
- RBCK1 acts on [catalysis, same complex, shared input] UBE2A.
- RBCK1 acts on and is acted on by [activation, catalysis, same complex, shared input] SPATA2.
- RBCK1 acts on and is acted on by [catalysis, same complex, same reaction, shared input] RIPK1, TNF, TNFRSF1A, TRADD, TRAF2.
- RBCK1 acts on and is acted on by [catalysis, same complex, shared input] BIRC2, BIRC3, RNF31, SHARPIN.
- RBCK1 acts on and is acted on by [catalysis, same reaction, shared input] MIB2.
- RBCK1 acts on and is acted on by [catalysis, shared input] BTRC, CCNF, CUL1, DTX3L, FBXL12, FBXL13, FBXL14, FBXL15, FBXL16, FBXL18, FBXL19, FBXL20, FBXL21P, FBXL22, FBXL3, FBXL4, FBXL5, FBXL7, FBXL8, FBXO10, FBXO11, FBXO15, FBXO17, FBXO2, FBXO21, FBXO22, FBXO27, FBXO30, FBXO31, FBXO32, FBXO4, FBXO40, FBXO41, FBXO44, FBXO6, FBXO7, FBXO9, FBXW10, FBXW11, FBXW12, FBXW2, FBXW4, FBXW5, FBXW7, FBXW8, FBXW9, HECTD2, HERC5, HERC6, HUWE1, LMO7, LONRF1, MYLIP, NEDD4L, RBBP6, RBX1, RLIM, RNF114, RNF115, RNF144B, RNF19A, RNF19B, RNF213, RNF217, SIAH1, SIAH2, SKP1, SKP2, SMURF2, SPSB1, TRIM21, TRIM36, TRIM69, TRIP12, UBR2, UNKL, WSB1, ZNRF1, ZNRF2.
- RBCK1 acts on and is inhibited (-) by [activation, inhibition] TNFAIP3.
- RBCK1 is acted on by [catalysis, inhibition, same complex, shared input] RPS27A, UBA52, UBB, UBC.
- RBCK1 is acted on by [expression control] EP300, JUN, SREBF1.
- RBCK1 is functionally linked, without direction, to [activation, inhibition, same complex, shared input] CHUK, IKBKB, IKBKG.
- RBCK1 is functionally linked, without direction, to [catalysis, inhibition, same complex, shared input] UBE2L3.
- RBCK1 is functionally linked, without direction, to [same complex, shared input] CFLAR, IKBKE, MAP3K7, OTULIN, TAB1, TAB2, TAB3, TBK1.